Compound: 16-Methoxy-2,3-dihydro-3-hydroxytabersonine
KEGG compound C04578
Also called: (3R)-3-Hydroxy-16-methoxy-2,3-dihydrotabersonine

[Properties]
  Formula: C22H28N2O4
  Exact mass: 384.2049
  Mol weight: 384.47

[Reactions]
  S-Adenosyl-L-methionine + 16-Methoxy-2,3-dihydro-3-hydroxytabersonine <=> S-Adenosyl-L-homocysteine + Desacetoxyvindoline (R04013, EC 2.1.1.99)
  16-Methoxytabersonine + H2O <=> 16-Methoxy-2,3-dihydro-3-hydroxytabersonine (R05856)
  16-Methoxy-2,3-dihydro-3-hydroxytabersonine + Acceptor <=> (3R)-3-Hydroxy-16-methoxy-1,2-didehydro-2,3-dihydrotabersonine + Reduced acceptor (R11777, EC 1.1.99.41)

[Pathways]
  Indole alkaloid biosynthesis (map00901)
  Metabolic pathways (map01100)
  Biosynthesis of secondary metabolites (map01110)

[Modules]
  Vinblastine biosynthesis, geissoschizine => vinblastine (M00965)

[Classification]
  Phytochemical compounds > Alkaloids > Alkaloids derived from tryptophan and anthranilic acid > Indole alkaloids

[Cross-references]
  PubChem: 7179
  ChEBI: 181918 18430
  NIKKAJI: J2.752.044H
